Relations of Homo sapiens 5-(methylsulfanyl)-2,3-dioxopentyl phosphate(2-) in HumanCyc, through Pathway Commons
The pairs below are inferred automatically from reactions and complexes. Any citations are for those, not for the pair itself.

5-(methylsulfanyl)-2,3-dioxopentyl phosphate(2-) is used to produce 1-hydroxy-5-(methylthio)-3-oxopent-1-en-2-olate [PMID 15843022].